Pathway: dUMP biosynthesis
Organism: Chlamydia pneumoniae (Chlamydophila pneumoniae)

Class: Pyrimidine metabolism

Sub-pathway: dUMP from dCTP (dUTP route)
Step 1 of 2: dCTP deaminase, gene dcd (CPn_0392), UniProt Q9Z8F1, EC 3.5.4.13
  dCTP + H2O + H(+) = dUTP + NH4(+) [RHEA:22680]
  Function: Catalyzes the deamination of dCTP to dUTP.
  Evidence for the pathway: by sequence model
Step 2 of 2: Deoxyuridine 5'-triphosphate nucleotidohydrolase, gene dut (CPn_0059), UniProt Q9Z9C2, EC 3.6.1.23
  dUTP + H2O = dUMP + diphosphate + H(+) [RHEA:10248]
  Cofactors: Mg(2+)
  Function: This enzyme is involved in nucleotide metabolism: it produces dUMP, the immediate precursor of thymidine nucleotides and it decreases the intracellular concentration of dUTP so that uracil cannot be incorporated into DNA.
  Evidence for the pathway: by sequence model
